MNXR116378: RXN-10448.c

Reaction: 3-hydroxybenzoate + H(+) + chloride = 3-chlorobenzoate + H2O
Mass and charge balanced.
Compounds:
- 3-hydroxybenzoate (MNXM1091763; chebi:16193), C7H5O3, charge -1, SMILES O=C([O-])C1=CC=CC(O)=C1
- H(+) (MNXM1; mnx:PROTON), H, charge 1, SMILES [H+]
- chloride (MNXM735978; chebi:17996), Cl, charge -1, SMILES [Cl-]
- 3-chlorobenzoate (MNXM4328; chebi:19984), C7H4ClO2, charge -1, SMILES O=C([O-])C1=CC(Cl)=CC=C1
- H2O (WATER; mnx:WATER), H2O, charge 0, SMILES [H]O[H]

The same reaction in each source database:
- MetaCyc RXN-10448: 3-chlorobenzoate + H2O => H+ + 3-hydroxybenzoate + chloride
- ModelSEED rxn20921 (RXN-10448.c): H2O + 3-chlorobenzoate = H+ + Cl- + 3-Hydroxybenzoate
